Regulator: SREBF2 (sterol regulatory element binding transcription factor 2)
Organism: Homo sapiens
Source: CollecTRI2
Regulator class: DNA-binding transcription factor
Content: signed links from curated resources and from text mining of abstracts (ExTRI2); counts in brackets are statements of an increase or a decrease

Activated targets (98):
- AACS (acetoacetyl-CoA synthetase): ExTRI2, NTNU Curated (2 up, 0 down); PMID 22985732, 23000407, 29137983
- ABCA3 (ATP binding cassette subfamily A member 3): ExTRI2, NTNU Curated, Pavlidis2021 (2 up, 0 down); PMID 17890326
- ABCD2 (ATP binding cassette subfamily D member 2): ExTRI2; PMID 14654352
- ACAN (aggrecan): ExTRI2; PMID 22662110
- ACE2 (angiotensin converting enzyme 2): ExTRI2; PMID 37901225
- ACLY (ATP citrate lyase): ExTRI2, TFactS, NTNU Curated, DoRothEA_A (4 up, 0 down); PMID 10777536, 10801800
- ACMSD (aminocarboxymuconate semialdehyde decarboxylase): ExTRI2; PMID 25289390
- ACOT7 (acyl-CoA thioesterase 7): ExTRI2, HTRI, TRRUST, GEREDB, NTNU Curated, DoRothEA_A (4 up, 0 down); PMID 16335799
- ACR (acrosin): TFactS, NTNU Curated; PMID 15572673
- ACSL1 (acyl-CoA synthetase long chain family member 1): ExTRI2, TFactS (3 up, 0 down); PMID 11739104, 26728456
- ACSS2 (acyl-CoA synthetase short chain family member 2): ExTRI2, TFactS; PMID 11435428, 28249167
- APOA2 (apolipoprotein A2): ExTRI2, NTNU Curated (9 up, 0 down); PMID 9927745, 11229886
- APOB (apolipoprotein B): ExTRI2; PMID 27841945
- APP (amyloid beta precursor protein): ExTRI2 (3 up, 0 down); PMID 37444065, 37322288, 23648430
- BAX (BCL2 associated X, apoptosis regulator): ExTRI2 (3 up, 0 down); PMID 33677747
- BHLHE40 (basic helix-loop-helix family member e40): ExTRI2; PMID 37437844
- CASP2 (caspase 2): ExTRI2, NTNU Curated (3 up, 0 down); PMID 16387548, 16227610
- CASP7 (caspase 7): ExTRI2, HTRI; PMID 19323650
- CCK (cholecystokinin): ExTRI2; PMID 18846256
- CCL17 (C-C motif chemokine ligand 17): ExTRI2; PMID 30197642
- CD40LG (CD40 ligand): ExTRI2; PMID 17371988
- CD63 (CD63 molecule): ExTRI2; PMID 37162965
- CDH2 (cadherin 2): ExTRI2; PMID 34806652
- CETP (cholesteryl ester transfer protein): TFactS, NTNU Curated; PMID 10393213
- CYBB (cytochrome b-245 beta chain): ExTRI2; PMID 23838163
- CYP4F2 (cytochrome P450 family 4 subfamily F member 2): ExTRI2, TFactS (2 up, 0 down); PMID 17142457
- CYP51A1 (cytochrome P450 family 51 subfamily A member 1): ExTRI2, NTNU Curated (3 up, 1 down); PMID 24353279, 37789469, 12111004
- DDAH1 (dimethylarginine dimethylaminohydrolase 1): ExTRI2, NTNU Curated (5 up, 0 down); PMID 19915177
- DHCR24 (24-dehydrocholesterol reductase): ExTRI2, NTNU Curated; PMID 22809995, 27207326
- DHCR7 (7-dehydrocholesterol reductase): ExTRI2 (2 up, 1 down); PMID 25048193, 26807200, 7207476, 35184357
- EBP (EBP cholestenol delta-isomerase): TFactS, DoRothEA_A (2 up, 0 down); PMID 12855700
- EGR1 (early growth response 1): ExTRI2; PMID 27703009
- FASN (fatty acid synthase): ExTRI2, TFactS, NTNU Curated (6 up, 0 down); PMID 12177166, 18413311, 16007182, 9989262, 11782483, 33425805, 31020705, 19406938 and 1 more
- FDFT1 (farnesyl-diphosphate farnesyltransferase 1): ExTRI2, TRRUST, TFactS, NTNU Curated, DoRothEA_A (7 up, 1 down); PMID 11008488, 11111077, 9575211, 18413311, 29466876, 32827918, 29446047, 15220339 and 1 more
- FDPS (farnesyl diphosphate synthase): ExTRI2, TRRUST, TFactS, GEREDB, NTNU Curated (7 up, 0 down); PMID 20450493, 12177166, 29446047, 32974183, 27133418
- G6PD (glucose-6-phosphate dehydrogenase): TFactS; PMID 12177166
- GTF2I (general transcription factor IIi): ExTRI2; PMID 21613400
- HMGCR (3-hydroxy-3-methylglutaryl-CoA reductase): ExTRI2, TRRUST, SIGNOR, GEREDB, NTNU Curated, DoRothEA_A (48 up, 5 down); PMID 17448444, 19288057, 31848472, 20936497, 21944868, 18413311, 30662405, 29466876 and 86 more
- HMGCS1 (3-hydroxy-3-methylglutaryl-CoA synthase 1): ExTRI2, TFactS, NTNU Curated (2 up, 0 down); PMID 12177166, 23709690, 26353928, 31554653, 32033570, 33414447, 37745085, 25933205
- HMGCS2 (3-hydroxy-3-methylglutaryl-CoA synthase 2): ExTRI2, NTNU Curated (4 up, 0 down); PMID 15721010, 12119189, 10777536
- IDH1 (isocitrate dehydrogenase (NADP(+)) 1): ExTRI2, SIGNOR, NTNU Curated (6 up, 0 down); PMID 12923220
- INSIG1 (insulin induced gene 1): ExTRI2, TFactS, DoRothEA_A (2 up, 0 down); PMID 15073165, 18321953
- KIF11 (kinesin family member 11): ExTRI2; PMID 35619540
- KLF6 (KLF transcription factor 6): ExTRI2 (2 up, 0 down); PMID 37437844
- LDLR (low density lipoprotein receptor): ExTRI2, TRRUST, TFactS, SIGNOR, GEREDB, NTNU Curated, DoRothEA_A (79 up, 17 down); PMID 16697011, 17448444, 21123766, 22153697, 12177166, 20936497, 18413311, 11149418 and 108 more
- LIPG (lipase G, endothelial type): ExTRI2; PMID 23102786
- LPIN1 (lipin 1): ExTRI2 (2 up, 0 down); PMID 28744353
- MAP1LC3A (microtubule associated protein 1 light chain 3 alpha): ExTRI2; PMID 33469231
- ME1 (malic enzyme 1): TFactS; PMID 12177166
- MIR33A (microRNA 33a): ExTRI2 (4 up, 0 down); PMID 25593129, 30466075, 28947967
- MIR96 (microRNA 96): ExTRI2; PMID 30460077
- MVK (mevalonate kinase): ExTRI2, TFactS (2 up, 0 down); PMID 17300749, 32974183
- MYC (MYC proto-oncogene, bHLH transcription factor): ExTRI2 (2 up, 0 down); PMID 26883200
- NFATC1 (nuclear factor of activated T cells 1): ExTRI2 (2 up, 0 down); PMID 30394316, 34136493
- NLRC4 (NLR family CARD domain containing 4): ExTRI2; PMID 35120997
- NLRP3 (NLR family pyrin domain containing 3): ExTRI2; PMID 23838163, 37777030
- NOTCH1 (notch receptor 1): ExTRI2; PMID 33230630
- NPC1 (NPC intracellular cholesterol transporter 1): ExTRI2, TFactS, GEREDB, NTNU Curated (5 up, 0 down); PMID 18272928
- NPC1L1 (NPC1 like intracellular cholesterol transporter 1): ExTRI2, HTRI, TRRUST, TFactS, SIGNOR, NTNU Curated, DoRothEA_A (20 up, 5 down); PMID 20460578, 21123766, 21527728, 18080173, 20953676, 25739390, 23258338, 20144195 and 9 more
- NR0B2 (nuclear receptor subfamily 0 group B member 2): ExTRI2, NTNU Curated; PMID 15123650, 26634251
- NR1H3 (nuclear receptor subfamily 1 group H member 3): ExTRI2, GEREDB; PMID 16936198, 28244871
- PANK2 (pantothenate kinase 2): ExTRI2; PMID 9092581
- PCSK9 (proprotein convertase subtilisin/kexin type 9): ExTRI2, TRRUST, SIGNOR, NTNU Curated, DoRothEA_A (53 up, 12 down); PMID 17448444, 17921436, 21123766, 22288532, 34111537, 37232170, 15178557, 26601593 and 48 more
- PCYT1A (phosphate cytidylyltransferase 1A, choline): ExTRI2, TFactS (2 up, 0 down); PMID 11483628
- PCYT2 (phosphate cytidylyltransferase 2, ethanolamine): TFactS, DoRothEA_A (2 up, 0 down); PMID 11483628
- PLA2G6 (phospholipase A2 group VI): ExTRI2, TFactS, NTNU Curated; PMID 15450207, 25482049
- PNPLA8 (patatin like domain 8, phospholipase A2): ExTRI2; PMID 27767079
- PON1 (paraoxonase 1): ExTRI2, HTRI, TRRUST, SIGNOR, NTNU Curated, DoRothEA_A (8 up, 0 down); PMID 20728021, 14500290, 17502837
- PON2 (paraoxonase 2): ExTRI2, TRRUST, SIGNOR, NTNU Curated (6 up, 0 down); PMID 19497963
- PPARG (peroxisome proliferator activated receptor gamma): ExTRI2, TRRUST, GEREDB, NTNU Curated (2 up, 0 down); PMID 10409739, 27703009
- PRSS8 (serine protease 8): ExTRI2, TRRUST, GEREDB, NTNU Curated (8 up, 0 down); PMID 16806080, 16541421, 34823420
- PTGS2 (prostaglandin-endoperoxide synthase 2): TFactS; PMID 15716578
- RARRES2 (retinoic acid receptor responder 2): ExTRI2 (2 up, 0 down); PMID 21084441
- SCARB1 (scavenger receptor class B member 1): ExTRI2, GEREDB, NTNU Curated (3 up, 0 down); PMID 15486308, 33054399, 23197320
- SCD (stearoyl-CoA desaturase): ExTRI2; PMID 9705348
- SCNN1A (sodium channel epithelial 1 subunit alpha): ExTRI2; PMID 34823420
- SLC5A5 (solute carrier family 5 member 5): ExTRI2; PMID 27614840
- SNAI1 (snail family transcriptional repressor 1): ExTRI2; PMID 34806652
- SNCA (synuclein alpha): ExTRI2 (2 up, 0 down); PMID 25339898
- SND1 (staphylococcal nuclease and tudor domain containing 1): ExTRI2, SIGNOR (6 up, 0 down); PMID 29296233
- SQLE (squalene epoxidase): ExTRI2, TFactS, SIGNOR, NTNU Curated, DoRothEA_A (9 up, 0 down); PMID 12083769, 17027328, 31848472, 35767703, 31356817, 32033570, 37784990, 28342963
- SRD5A2 (steroid 5 alpha-reductase 2): ExTRI2, NTNU Curated (4 up, 0 down); PMID 19500568
- SREBF1 (sterol regulatory element binding transcription factor 1): ExTRI2, TFactS (5 up, 0 down); PMID 10918064, 28244871, 26685326, 35495674
- SREBF2 (sterol regulatory element binding transcription factor 2): TFactS; PMID 8900111
- STAR (steroidogenic acute regulatory protein): ExTRI2, TFactS, NTNU Curated (2 up, 0 down); PMID 11250933, 11145563
- STARD4 (StAR related lipid transfer domain containing 4): ExTRI2, TFactS, DoRothEA_A (7 up, 0 down); PMID 15760897, 35642354, 19965609, 31705742
- TF (transferrin): ExTRI2 (2 up, 0 down); PMID 33203734
- THRSP (thyroid hormone responsive): TFactS; PMID 12177166
- TIFA (TRAF interacting protein with forkhead associated domain): ExTRI2; PMID 27965388
- TM6SF2 (transmembrane 6 superfamily member 2): ExTRI2; PMID 30144428
- TM7SF2 (transmembrane 7 superfamily member 2): ExTRI2, TFactS, GEREDB (6 up, 0 down); PMID 20138239, 16784888
- TPO (thyroid peroxidase): ExTRI2; PMID 24625548
- UCP2 (uncoupling protein 2): ExTRI2, GEREDB, NTNU Curated (4 up, 0 down); PMID 19082571, 24417972
- VDAC1 (voltage dependent anion channel 1): ExTRI2; PMID 30522557
- VEGFA (vascular endothelial growth factor A): ExTRI2; PMID 18390541
- VEGFC (vascular endothelial growth factor C): ExTRI2; PMID 34790132
- VIM (vimentin): ExTRI2; PMID 34806652
- YAP1 (Yes1 associated transcriptional regulator): ExTRI2 (3 up, 0 down); PMID 33977576

Repressed targets (33):
- POMC (proopiomelanocortin): ExTRI2 (1 up, 1 down); PMID 7208152
- PCK1 (phosphoenolpyruvate carboxykinase 1): ExTRI2, TFactS (0 up, 2 down); PMID 14744869, 24908080
- BMP2 (bone morphogenetic protein 2): ExTRI2 (0 up, 2 down); PMID 35833708
- CYP8B1 (cytochrome P450 family 8 subfamily B member 1): ExTRI2, TFactS (0 up, 2 down); PMID 11741989
- KISS1 (KiSS-1 metastasis suppressor): ExTRI2; PMID 37024487
- ABCG5 (ATP binding cassette subfamily G member 5): TRRUST, SIGNOR (0 up, 4 down); PMID 21123766
- LHCGR (luteinizing hormone/choriogonadotropin receptor): ExTRI2; PMID 26125464, 31150065
- OSBPL2 (oxysterol binding protein like 2): ExTRI2 (1 up, 2 down); PMID 30391516
- CYP2B6 (cytochrome P450 family 2 subfamily B member 6): ExTRI2; PMID 34011532
- CDKN1A (cyclin dependent kinase inhibitor 1A): ExTRI2 (1 up, 1 down); PMID 16199872, 31746143
- CPT1B (carnitine palmitoyltransferase 1B): ExTRI2; PMID 32110930
- SIRT6 (sirtuin 6): ExTRI2; PMID 24012758
- NPPA (natriuretic peptide A): ExTRI2 (2 up, 1 down); PMID 16882732
- USF1 (upstream transcription factor 1): ExTRI2, NTNU Curated (0 up, 2 down); PMID 22253973
- PLIN5 (perilipin 5): ExTRI2; PMID 24768901
- LRP1 (LDL receptor related protein 1): ExTRI2, HTRI, TRRUST, TFactS, GOA, SIGNOR, GEREDB, NTNU Curated, DoRothEA_A (3 up, 22 down); PMID 20980003, 16697011, 24529141, 20951395, 23312784, 19098903, 31303501
- ACAT2 (acetyl-CoA acetyltransferase 2): ExTRI2 (2 up, 1 down); PMID 28770546, 29446047, 18321953
- SCAP (SREBF chaperone): ExTRI2; PMID 31327168
- CYP7A1 (cytochrome P450 family 7 subfamily A member 1): ExTRI2 (1 up, 1 down); PMID 29853881, 25533663, 25951638, 27004375
- TRPV6 (transient receptor potential cation channel subfamily V member 6): ExTRI2; PMID 31417158
- SMAD3 (SMAD family member 3): ExTRI2; PMID 15527767
- ABCA1 (ATP binding cassette subfamily A member 1): ExTRI2, TRRUST, TFactS, NTNU Curated, DoRothEA_A (10 up, 18 down); PMID 15922656, 16901265, 15358760, 17526932, 37389895, 21521932, 22282358, 29446047 and 2 more
- MTTP (microsomal triglyceride transfer protein): HTRI, TRRUST, TFactS, DoRothEA_A (0 up, 3 down); PMID 10455139
- HNF4A (hepatocyte nuclear factor 4 alpha): TRRUST, NTNU Curated (0 up, 2 down); PMID 19179483
- PPP3CA (protein phosphatase 3 catalytic subunit alpha): ExTRI2 (0 up, 2 down); PMID 30466075
- NR5A2 (nuclear receptor subfamily 5 group A member 2): ExTRI2; PMID 17283069
- LIPC (lipase C, hepatic type): ExTRI2, TRRUST, NTNU Curated (0 up, 3 down); PMID 15721010, 22253973
- LRP2 (LDL receptor related protein 2): ExTRI2 (0 up, 2 down); PMID 35833708
- BAMBI (BMP and activin membrane bound inhibitor): ExTRI2; PMID 29243365
- CYP3A4 (cytochrome P450 family 3 subfamily A member 4): ExTRI2 (1 up, 4 down); PMID 20926756
- ABCG8 (ATP binding cassette subfamily G member 8): TRRUST, SIGNOR (0 up, 4 down); PMID 21123766
- VDR (vitamin D receptor): ExTRI2; PMID 26694996
- FGF19 (fibroblast growth factor 19): ExTRI2, NTNU Curated (0 up, 6 down); PMID 24321096

Targets with no sign in the literature, given a positive sign by the database's default rules (43):
- CCL19 (C-C motif chemokine ligand 19): ExTRI2; PMID 36566329
- HDAC5 (histone deacetylase 5): ExTRI2; PMID 20128820
- MVD (mevalonate diphosphate decarboxylase): ExTRI2; PMID 32033570, 37745085, 7208152
- PMVK (phosphomevalonate kinase): TFactS; PMID 17300749
- IDI2 (isopentenyl-diphosphate delta isomerase 2): ExTRI2; PMID 7208152
- HMOX1 (heme oxygenase 1): ExTRI2, NTNU Curated; PMID 17452746
- STS (steroid sulfatase): ExTRI2; PMID 37777030
- NFE2 (nuclear factor, erythroid 2): ExTRI2; PMID 34739188
- LRP1B (LDL receptor related protein 1B): HTRI; PMID 16697011
- SOD1 (superoxide dismutase 1): ExTRI2; PMID 38166541
- DEFB1 (defensin beta 1): ExTRI2; PMID 31994826
- SLC2A1 (solute carrier family 2 member 1): ExTRI2; PMID 36327817
- IL1B (interleukin 1 beta): ExTRI2; PMID 37777030
- FABP6 (fatty acid binding protein 6): TRRUST; PMID 11684682
- ITGAV (integrin subunit alpha V): ExTRI2; PMID 22662110
- SOAT1 (sterol O-acyltransferase 1): ExTRI2; PMID 37949368
- KPNB1 (karyopherin subunit beta 1): NTNU Curated; PMID 10397761
- MSMO1 (methylsterol monooxygenase 1): ExTRI2; PMID 37745085
- BACE1 (beta-secretase 1): ExTRI2; PMID 21726644
- DNAJA4 (DnaJ heat shock protein family (Hsp40) member A4): ExTRI2; PMID 16950652
- TGFB1 (transforming growth factor beta 1): ExTRI2; PMID 22662110
- SIRT1 (sirtuin 1): ExTRI2; PMID 25550450
- NR1H2 (nuclear receptor subfamily 1 group H member 2): GEREDB; PMID 16936198
- CASP1 (caspase 1): ExTRI2; PMID 37777030
- FAS (Fas cell surface death receptor): ExTRI2, TRRUST; PMID 9300785, 24352018, 25589148
- ABCB11 (ATP binding cassette subfamily B member 11): ExTRI2; PMID 22767443
- SLC2A3P1 (solute carrier family 2 member 3 pseudogene 1): ExTRI2; PMID 36327817
- DNAJB6 (DnaJ heat shock protein family (Hsp40) member B6): ExTRI2; PMID 16950652
- ATP8B1 (ATPase phospholipid transporting 8B1): ExTRI2; PMID 22767443
- AKT1 (AKT serine/threonine kinase 1): ExTRI2; PMID 22662110
- HSPA8 (heat shock protein family A (Hsp70) member 8): ExTRI2; PMID 38166541
- MMAB (metabolism of cobalamin associated B): ExTRI2; PMID 17300749, 34750386
- CRP (C-reactive protein): ExTRI2; PMID 23274901
- IGF2BP3 (insulin like growth factor 2 mRNA binding protein 3): ExTRI2; PMID 35812736
- HMGA1 (high mobility group AT-hook 1): ExTRI2; PMID 24352018, 25589148
- ACACA (acetyl-CoA carboxylase alpha): ExTRI2, NTNU Curated; PMID 20700770, 24352018, 25589148, 25255963
- NSDHL (NAD(P) dependent 3-beta-hydroxysteroid dehydrogenase NSDHL): ExTRI2; PMID 7208152
- HSP90AA1 (heat shock protein 90 alpha family class A member 1): ExTRI2; PMID 38166541
- ERBB3 (erb-b2 receptor tyrosine kinase 3): ExTRI2; PMID 27017927
- YTHDF3 (YTH N6-methyladenosine RNA binding protein F3): ExTRI2; PMID 35812736
- NISCH (nischarin): ExTRI2; PMID 24321096
- ABCA7 (ATP binding cassette subfamily A member 7): ExTRI2, NTNU Curated; PMID 16788211, 20495215
- LPL (lipoprotein lipase): ExTRI2; PMID 36519761, 11090277
